# tRNA-splicing endonuclease subunit Sen34
KEGG ortholog K15323
Symbol: TSEN34
EC: 4.6.1.16

## Diseases
  Pontocerebellar hypoplasia (H00897)

## Functional classification
  KEGG Orthology (KO) > Brite Hierarchies > Protein families: genetic information processing > Transfer RNA biogenesis
  Enzymes > 4. Lyases > 4.6  Phosphorus-oxygen lyases > 4.6.1  Phosphorus-oxygen lyases (only sub-subclass identified to date) > 4.6.1.16  tRNA-intron lyase
  Transfer RNA biogenesis > Eukaryotic type > tRNA spricing factors > tRNA splicing endonuclease complex

## Genes in model organisms
  Homo sapiens (human): TSEN34
  Mus musculus (house mouse): Tsen34
  Drosophila melanogaster (fruit fly): Tsen34
  Caenorhabditis elegans (nematode): tsen-34
  Saccharomyces cerevisiae (budding yeast): SEN34
  Rattus norvegicus (rat): Tsen34
  Danio rerio (zebrafish): tsen34
  Schizosaccharomyces pombe (fission yeast): sen34

## Cross-references
  COG: COG1676
  GO: 0000213

## References
  Budde BS et al. tRNA splicing endonuclease mutations cause pontocerebellar hypoplasia. Nat Genet 40:1113-8 (2008) doi:10.1038/ng.204
  Paushkin SV et al. Identification of a human endonuclease complex reveals a link between tRNA splicing and pre-mRNA 3' end formation. Cell 117:311-21 (2004) doi:10.1016/S0092-8674(04)00342-3
